Organism: Homo sapiens
Type: enzyme
Location: Mitochondrion; Mitochondrion inner membrane
General function: Involved in hydrogen ion transporting ATP synthase activity, rotational mechanism
Specific function: Mitochondrial membrane ATP synthase (F(1)F(0) ATP synthase or Complex V) produces ATP from ADP in the presence of a proton gradient across the membrane which is generated by electron transport complexes of the respiratory chain. F-type ATPases consist of two structural domains, F(1) - containing the extramembraneous catalytic core, and F(0) - containing the membrane proton channel, linked together by a central stalk and a peripheral stalk. During catalysis, ATP synthesis in the catalytic domain of F(1) is coupled via a rotary mechanism of the central stalk subunits to proton translocation. Part of the complex F(1) domain and of the central stalk which is part of the complex rotary element. Rotation of the central stalk against the surrounding alpha(3)beta(3) subunits leads to hydrolysis of ATP in three separate catalytic sites on the beta subunits
Domains: ATP-synt_Eps (PF04627)

Associated metabolites
Adenosine triphosphate; ADP; Phosphate; Water

Pathways
Oxidative phosphorylation (map00190)

Gene Ontology
Component: membrane part; mitochondrial membrane part; cell part; mitochondrial proton-transporting atp synthase complex, catalytic core f(1)
Function: hydrogen ion transmembrane transporter activity; transmembrane transporter activity; substrate-specific transmembrane transporter activity; ion transmembrane transporter activity; cation transmembrane transporter activity; inorganic cation transmembrane transporter activity; monovalent inorganic cation transmembrane transporter activity; hydrogen ion transporting atp synthase activity, rotational mechanism; proton-transporting atpase activity, rotational mechanism; transporter activity
Process: nucleotide metabolic process; nucleoside phosphate metabolic process; nucleobase, nucleoside and nucleotide metabolic process; atp synthesis coupled proton transport; nucleobase, nucleoside, nucleotide and nucleic acid metabolic process; cellular nitrogen compound metabolic process; nitrogen compound metabolic process; metabolic process; purine ribonucleoside triphosphate biosynthetic process; purine nucleotide biosynthetic process; purine nucleotide metabolic process; atp biosynthetic process; purine nucleoside triphosphate biosynthetic process

References
PMID 14702039, PMID 15489334, PMID 10931946, PMID 19608861, PMID 11780052, PMID 10727396

Protein: ATP synthase subunit epsilon, mitochondrial (gene ATP5E, UniProt P56381, HMDBP01206, locus 20q13.32); also called ATPase subunit epsilon